Reaction: Thiamine diphosphate + GCL + Propionylphosphinate <-> GCL-1',4'-iminophosphinolactylThDP (SABIO-RK)

Escherichia coli: tartronate-semialdehyde synthase (EC 4.1.1.47), gcl (P0AEP7). Source: Glyoxylate carboligase: a unique thiamin diphosphate- dependent enzyme that can cycle between the 4'-aminopyrimidinium and 1',4'-iminopyrimidine tautomeric forms in the absence of the conserved glutamate (PMID 22970650).
  - GCL + Thiamine diphosphate + Propionylphosphinate => GCL-1',4'-iminophosphinolactylThDP; cofactor FAD, Mg2+